MNXR164299: dopamine beta-monooxygenase

Reaction: 2 monodehydro-L-ascorbate radical (MNXM1106976) + 4-hydroxynorephedrine (MNXM818877) + H2O (WATER) = 4-(2-aminopropyl)phenol (MNXM151184) + H(+) (MNXM1) + 2 L-ascorbate (MNXM727871) + O2 (MNXM735438)
Mass and charge balanced.
Compounds:
- monodehydro-L-ascorbate radical (MNXM1106976; chebi:59513), C6H6O6, charge -1, SMILES [O]C1=C([O-])C(=O)O[C@@H]1[C@@H](O)CO
- 4-hydroxynorephedrine (MNXM818877; metacycM:CPD-20955), C9H14NO2, charge 1, SMILES CC([NH3+])[C@H](O)C1=CC=C(O)C=C1
- H2O (WATER; mnx:WATER), H2O, charge 0, SMILES [H]O[H]
- 4-(2-aminopropyl)phenol (MNXM151184; chebi:103855), C9H13NO, charge 0, SMILES CC(N)CC1=CC=C(O)C=C1
- H(+) (MNXM1; mnx:PROTON), H, charge 1, SMILES [H+]
- L-ascorbate (MNXM727871; chebi:38290), C6H7O6, charge -1, SMILES O=C1O[C@H]([C@@H](O)CO)C([O-])=C1O
- O2 (MNXM735438; chebi:15379), O2, charge 0, SMILES O=O
EC numbers: 1.14.17.1 (dopamine beta-monooxygenase)

The same reaction in each source database:
- MetaCyc RXN-19389: 4-hydroxyamphetamine + dioxygen + 2 L-ascorbate + 2 H+ => 4-hydroxynorephedrine + 2 monodehydroascorbate radical + H2O
